# triphosphoribosyl-dephospho-CoA synthase
KEGG ortholog K13930
Symbol: mdcB
EC: 2.4.2.52

Reactions catalysed
* ATP + Dephospho-CoA <=> 2'-(5-Triphosphoribosyl)-3'-dephospho-CoA + Adenine (R09675)

Functional classification
* KEGG Orthology (KO) > Not Included in Pathway or Brite > Unclassified: metabolism > Enzymes with EC numbers
* Enzymes > 2. Transferases > 2.4  Glycosyltransferases > 2.4.2  Pentosyltransferases > 2.4.2.52  triphosphoribosyl-dephospho-CoA synthase

Genes in model organisms
* Pseudomonas aeruginosa PAO1: PA0209

Cross-references
* COG: COG1767
* GO: 0046917

References
* Hoenke S et al. Sequence of a gene cluster from Klebsiella pneumoniae encoding malonate decarboxylase and expression of the enzyme in Escherichia coli. Eur J Biochem 246:530-8 (1997) PMID:9208947
